Caption: Schematic representation of complement activation. Proximal complement activation initiated by any of the three pathways (classical, alternative, or lectin pathway) leads to C3 activation and C3 convertase formation on C3-opsonized surfaces. C3 activation through the alternative pathway of complement amplifies this response (APC amplification loop, shown in dotted lines), culminating in pronounced C3 fragment deposition on target cells. In the presence of increased surface density of deposited C3b, the terminal (lytic) pathway is triggered, leading to membrane attack complex (MAC) formation on the surface of target cells. C3a and C5a mediate complement interactions with inflammation, coagulation, and endothelial cell activation. These alterations are also triggered by CAR (chimeric antigen receptor)-T cell toxicity syndromes, including CRS (cytokine release syndrome) and neurotoxicity.
Paper: A New Era in Endothelial Injury Syndromes: Toxicity of CAR-T Cells and the Role of Immunity. Eleni Gavriilaki, et al. Int J Mol Sci. 2020 Jun;21(11):3886. PMC7312228, F1
Pathway figure: Complement activation
